Reaction: Fuc-alpha1->2Gal-beta1->3GlcNAc-beta1->3Gal-beta1->4Glc-beta1-1'Cer + UDP-N-acetyl-D-galactosamine <=> Type A glycolipid + UDP
KEGG reaction R05108

## Equation
Fuc-alpha1->2Gal-beta1->3GlcNAc-beta1->3Gal-beta1->4Glc-beta1-1'Cer + UDP-N-acetyl-D-galactosamine <=> Type A glycolipid + UDP

## Compounds
UDP (C00015, C9H14N2O12P2)
UDP-N-acetyl-D-galactosamine (C00203, C17H27N3O17P2)
Fuc-alpha1->2Gal-beta1->3GlcNAc-beta1->3Gal-beta1->4Glc-beta1-1'Cer (C06131, C51H89N2O27R)
Type A glycolipid (C06132, C59H102N3O32R)

## Substrate-product pairs
UDP / UDP-N-acetyl-D-galactosamine (RC00005)
Fuc-alpha1->2Gal-beta1->3GlcNAc-beta1->3Gal-beta1->4Glc-beta1-1'Cer / Type A glycolipid (RC00049)
